a disintegrin and metalloproteinase with thrombospondin motifs 18
KEGG ortholog K08632
Symbol: ADAMTS18
EC: 3.4.24.-

[Diseases]
* Microcornea, myopic chorioretinal atrophy, and telecanthus (H02445)

[Functional classification]
* KEGG Orthology (KO) > Brite Hierarchies > Protein families: metabolism > Peptidases and inhibitors
* Peptidases and inhibitors > Metallo peptidases > Family M12: astacin/adamalysin family

[Genes in model organisms]
* Homo sapiens (human): ADAMTS18
* Mus musculus (house mouse): Adamts18
* Rattus norvegicus (rat): Adamts18
* Danio rerio (zebrafish): adamts18

[References]
* Jones GC and Riley GP. ADAMTS proteinases: a multi-domain, multi-functional family with roles in extracellular matrix turnover and arthritis. Arthritis Res Ther 7:160-9 (2005) doi:10.1186/ar1783
* Aldahmesh MA et al. The syndrome of microcornea, myopic chorioretinal atrophy, and telecanthus (MMCAT) is caused by mutations in ADAMTS18. Hum Mutat 34:1195-9 (2013) doi:10.1002/humu.22374
